2-deoxy-α-D-ribose 1-phosphate degradation

Organism: Homo sapiens
Source: HumanCyc (gene list; steps from MetaCyc)

Identifier: PWY-7180
Synonyms: 2-deoxy-α-D-ribose 1-phosphate degradation
Pathway class: Sugar Degradation
Part of: superpathway of purine deoxyribonucleosides degradation; superpathway of pyrimidine deoxyribonucleosides degradation
Linked pathways: D-glyceraldehyde 3-phosphate -> glycolysis I (from glucose 6-phosphate); acetyl-CoA -> TCA cycle I (prokaryotic); 2-deoxy-α-D-ribose 1-phosphate -> pyrimidine deoxyribonucleosides degradation -> purine deoxyribonucleosides degradation
Expected taxonomic range: Bacteria

Reactions in order:
1. 2-deoxy-α-D-ribose 1-phosphate => 2-deoxy-D-ribose 5-phosphate (EC 5.4.2.7; D-PPENTOMUT-RXN)
   enzyme: phosphodeoxyribomutase, encoded by PGM2
2. 2-deoxy-D-ribose 5-phosphate => D-glyceraldehyde 3-phosphate + acetaldehyde (EC 4.1.2.4; DEOXYRIBOSE-P-ALD-RXN)
3. acetaldehyde + coenzyme A + NAD+ <=> acetyl-CoA + NADH + H+ (EC 1.2.1.10; ACETALD-DEHYDROG-RXN)

Genes (5): PGM2, ALDH1B1, ALDH3A1, ALDH3B1, DERA
